Ortholog: nuclear factor erythroid 2-related factor 2
KEGG ortholog K05638
Symbol: NFE2L2, NRF2

Pathways
* Protein processing in endoplasmic reticulum (map04141)
* Longevity regulating pathway - worm (map04212)
* Parkinson disease (map05012)
* Pathways in cancer (map05200)
* Chemical carcinogenesis - reactive oxygen species (map05208)
* Hepatocellular carcinoma (map05225)
* Lipid and atherosclerosis (map05417)
* Fluid shear stress and atherosclerosis (map05418)

Diseases
* Hepatocellular carcinoma (H00048)
* Immunodeficiency, developmental delay, and hypohomocysteinemia (H03069)

Functional classification
* KEGG Orthology (KO) > Brite Hierarchies > Protein families: genetic information processing > Transcription factors
* KEGG Orthology (KO) > Brite Hierarchies > Protein families: genetic information processing > Mitochondrial biogenesis
* Transcription factors > Eukaryotic type > Basic leucine zipper (bZIP) > AP-1(-like) components, NF-E2
* Mitochondrial biogenesis > Mitochondrial quality control factors > Regulator of mitochondrial biogenesis > Nuclear respiratory factors

Genes in model organisms
* Homo sapiens (human): NFE2L2
* Mus musculus (house mouse): Nfe2l2
* Caenorhabditis elegans (nematode): skn-1
* Rattus norvegicus (rat): Nfe2l2
* Danio rerio (zebrafish): nfe2l2a

References
* Huang HC et al. Regulation of the antioxidant response element by protein kinase C-mediated phosphorylation of NF-E2-related factor 2. Proc Natl Acad Sci U S A 97:12475-80 (2000) doi:10.1073/pnas.220418997
* Moi P et al. Isolation of NF-E2-related factor 2 (Nrf2), a NF-E2-like basic leucine zipper transcriptional activator that binds to the tandem NF-E2/AP1 repeat of the beta-globin locus control region. Proc Natl Acad Sci U S A 91:9926-30 (1994) PMID:7937919
